Vcan (MGI:MGI:102889)
GO-CAM causal activity model. Organism: Mus musculus.

Annotated activities:
- Vcan acts causally upstream of or within obsolete regulation of phosphoprotein phosphatase activity [sequence orthology: PMID 21976490]
- Vcan acts causally upstream of or within heart development [mutant phenotype: PMID 9758703]
- Vcan has protein phosphatase binding; input Ptprf [physical interaction: PMID 21976490]
Other statements:
- Vcan (located in extracellular matrix) [direct assay: PMID 14620382]